# Major Spliceosomal Pre-C*-II complex
Organism: Homo sapiens
Complex Portal accession: CPX-26467
Also called: Pre-catalytic C*-II spliceosome complex
Assembly: Hetero-54 mer

The spliceosome executes pre-mRNA splicing through a highly dynamic series of compositional and conformational transitions encompassing assembly, activation, catalysis and disassembly of a highly dynamic structure, involving the binding and release of the small nuclear RNAs (snRNA) and protein factors which remove intronic sequence from pre-mRNA. Spliceosome stages are characterized as E, A, B and remodelling of the pre-catalytic spliceosome B complex into the activated spliceosome B-act and subsequently, the catalytically activated spliceosome C* complex to carry out two RNA-catalysed transesterification reactions that lead to intron removal and splicing together of the flanking 5' and 3'-exons. The B-act to C transitions involve extensive re-shuffling of spliceosome components; the B-act to C transition, propelled by the ATPase helicases is less dramatic compared to the B to B-act transition but involves a flux of considerably more proteins than the C to C* and P (post-catalytic spliceosome) to ILS (intron lariat spliceosome) transitions, which is driven by the ATPase/helicases DHX38 and DHX8, respectively.

Properties: DHX16 (O60231) remodels the B-act-IV complex (CPX-26454) into the post-B-act (CPX-26458) complex where branching occurs to produce the C complex (CPX-26463).Transition from the C to Pre-C*-I complex (CPX-26465) is triggered by the helicase DHX38 (Q92620), leading to the dissociation with the step I splicing factors, and recruitment of the step II splicing factor PSME3IP1 and the helicase DHX8. The step II factors CACTIN, FAM32A, PRKRIP1, and SLU7 are involved in the transition of Pre-C*-I to pre-C*-II (this complex).

Gene Ontology: mRNA splicing, via spliceosome (GO:0000398); U2-type catalytic step 1 spliceosome (GO:0071006); spliceosomal complex (GO:0005681)

Components:
1. precursor messenger RNA (CHEBI:139356), 2 copies
2. CASC3 (Protein CASC3, UniProt O15234), 1 copy
3. PLRG1 (Pleiotropic regulator 1, UniProt O43660), 1 copy
4. AQR (RNA helicase aquarius, UniProt O60306), 1 copy
5. CDC40 (Pre-mRNA-processing factor 17, UniProt O60508), 1 copy
6. BCAS2 (Pre-mRNA-splicing factor SPF27, UniProt O75934), 1 copy
7. SLU7 (Pre-mRNA-splicing factor SLU7, UniProt O95391), 1 copy
8. SYF2 (Pre-mRNA-splicing factor SYF2, UniProt O95926), 1 copy
9. SNRPB2 (U2 small nuclear ribonucleoprotein B'', UniProt P08579), 1 copy
10. SNRPA1 (U2 small nuclear ribonucleoprotein A', UniProt P09661), 1 copy
11. SNRPB (Small nuclear ribonucleoprotein-associated proteins B and B', UniProt P14678), 2 copies
12. EIF4A3 (Eukaryotic initiation factor 4A-III, UniProt P38919), 1 copy
13. BUD31 (Protein BUD31 homolog, UniProt P41223), 1 copy
14. MAGOH (Protein mago nashi homolog, UniProt P61326), 1 copy
15. SNRPE (Small nuclear ribonucleoprotein E, UniProt P62304), 2 copies
16. SNRPF (Small nuclear ribonucleoprotein F, UniProt P62306), 2 copies
17. SNRPG (Small nuclear ribonucleoprotein G, UniProt P62308), 2 copies
18. SNRPD1 (Small nuclear ribonucleoprotein Sm D1, UniProt P62314), 2 copies
19. SNRPD2 (Small nuclear ribonucleoprotein Sm D2, UniProt P62316), 2 copies
20. SNRPD3 (Small nuclear ribonucleoprotein Sm D3, UniProt P62318), 2 copies
21. SNW1 (SNW domain-containing protein 1, UniProt Q13573), 1 copy
22. DHX8 (ATP-dependent RNA helicase DHX8, UniProt Q14562), 1 copy
23. EFTUD2 (116 kDa U5 small nuclear ribonucleoprotein component, UniProt Q15029), 1 copy
24. PRPF8 (Pre-mRNA-processing-splicing factor 8, UniProt Q6P2Q9), 1 copy
25. CACTIN (Splicing factor Cactin, UniProt Q8WUQ7), 1 copy
26. SNRNP40 (U5 small nuclear ribonucleoprotein 40 kDa protein, UniProt Q96DI7), 1 copy
27. CDC5L (Cell division cycle 5-like protein, UniProt Q99459), 1 copy
28. CRNKL1 (Crooked neck-like protein 1, UniProt Q9BZJ0), 1 copy
29. PSME3IP1 (PSME3-interacting protein, UniProt Q9GZU8), 1 copy
30. PRKRIP1 (PRKR-interacting protein 1, UniProt Q9H875), 1 copy
31. CWC22 (Pre-mRNA-splicing factor CWC22 homolog, UniProt Q9HCG8), 1 copy
32. XAB2 (Pre-mRNA-splicing factor SYF1, UniProt Q9HCS7), 1 copy
33. RBM22 (Pre-mRNA-splicing factor RBM22, UniProt Q9NW64), 1 copy
34. CWC15 (Spliceosome-associated protein CWC15 homolog, UniProt Q9P013), 1 copy
35. PRPF19 (Pre-mRNA-processing factor 19, UniProt Q9UMS4), 4 copies
36. PPIE (Peptidyl-prolyl cis-trans isomerase E, UniProt Q9UNP9), 1 copy
37. SRRM2 (Serine/arginine repetitive matrix protein 2, UniProt Q9UQ35), 1 copy
38. PPIL1 (Peptidyl-prolyl cis-trans isomerase-like 1, UniProt Q9Y3C6), 1 copy
39. FAM32A (Protein FAM32A, UniProt Q9Y421), 1 copy
40. RBM8A (RNA-binding protein 8A, UniProt Q9Y5S9), 1 copy
41. RNA URS00006767A8_9606, 1 copy
42. RNA URS00006A1489_9606, 1 copy
43. RNA URS000075BAAE_9606, 1 copy

EC: 3.6.4.13, 5.2.1.8, 2.3.2.27
Rhea reactions: RHEA:13065, RHEA:16237
PDB structures: 7W5A
Evidence: physical interaction evidence used in manual assertion (ECO:0000353); emdb:EMD-32319
References: PMID 29361316, PMID 29360106, PMID 39068178, PMID 30315277, PMID 36526860, PMID 31476650, PMID 38658629, PMID 35705093